# probable transcriptional regulator (PA5029); also called ynfL

Organism: Pseudomonas aeruginosa PAO1
Location: Cytoplasmic
General function: regulation of transcription, DNA-templated
Specific function: sequence-specific DNA binding transcription factor activity